3-galactosyl-N-acetylglucosaminide 4-alpha-L-fucosyltransferase
Rhea reaction RHEA:23628

Enzyme classification: EC 2.4.1.65, 3-galactosyl-N-acetylglucosaminide 4-alpha-L-fucosyltransferase
Equation: a beta-D-galactosyl-(1->3)-N-acetyl-beta-D-glucosaminyl derivative + GDP-beta-L-fucose = a beta-D-galactosyl-(1->3)-[alpha-L-fucosyl-(1->4)]-N-acetyl-beta-D-glucosaminyl derivative + GDP + H(+)
Left side:
- a beta-D-galactosyl-(1->3)-N-acetyl-beta-D-glucosaminyl derivative [β-D-galactosyl-(1→3)-N-acetyl-β-D-glucosaminide]: CHEBI:133506; formula C14H24NO11R, charge 0; SMILES *O[C@@H]1O[C@H](CO)[C@@H](O)[C@H](O[C@@H]2O[C@H](CO)[C@H](O)[C@H](O)[C@H]2O)[C@H]1NC(C)=O
- GDP-beta-L-fucose [GDP-β-L-fucose(2−)]: CHEBI:57273; formula C16H23N5O15P2, charge -2; SMILES C[C@@H]1O[C@H](OP(=O)([O-])OP(=O)([O-])OC[C@H]2O[C@@H](n3cnc4c(=O)[nH]c(N)nc43)[C@H](O)[C@@H]2O)[C@@H](O)[C@H](O)[C@@H]1O
Right side:
- a beta-D-galactosyl-(1->3)-[alpha-L-fucosyl-(1->4)]-N-acetyl-beta-D-glucosaminyl derivative [β-D-galactosyl-(1→3)-[α-L-fucosyl-(1→4)]-N-acetyl-β-D-glucosaminide]: CHEBI:140304; formula C20H34NO15R, charge 0; SMILES *O[C@@H]1O[C@H](CO)[C@@H](O[C@@H]2O[C@@H](C)[C@@H](O)[C@@H](O)[C@@H]2O)[C@H](O[C@@H]2O[C@H](CO)[C@H](O)[C@H](O)[C@H]2O)[C@H]1NC(C)=O
- GDP [GDP(3−)]: CHEBI:58189; formula C10H12N5O11P2, charge -3; SMILES Nc1nc2c(ncn2[C@@H]2O[C@H](COP(=O)([O-])OP(=O)([O-])[O-])[C@@H](O)[C@H]2O)c(=O)[nH]1
- H(+) [hydron]: CHEBI:15378; formula H, charge 1; SMILES [H+]
Reaction SMILES (left to right): *O[C@@H]1O[C@H](CO)[C@@H](O)[C@H](O[C@@H]2O[C@H](CO)[C@H](O)[C@H](O)[C@H]2O)[C@H]1NC(C)=O.C[C@@H]1O[C@H](OP(=O)([O-])OP(=O)([O-])OC[C@H]2O[C@@H](N3/C=N\C4=C3N=C(N)NC4=O)[C@H](O)[C@@H]2O)[C@@H](O)[C@H](O)[C@@H]1O>>*O[C@@H]1O[C@H](CO)[C@@H](O[C@@H]2O[C@@H](C)[C@@H](O)[C@@H](O)[C@@H]2O)[C@H](O[C@@H]2O[C@H](CO)[C@H](O)[C@H](O)[C@H]2O)[C@H]1NC(C)=O.NC1=NC2=C(N=CN2[C@@H]2O[C@H](COP(=O)([O-])OP(=O)([O-])[O-])[C@@H](O)[C@H]2O)C(=O)N1.[H+]
Status: approved, chemically balanced.
Gene Ontology function: GO:0017060 3-galactosyl-N-acetylglucosaminide 4-alpha-L-fucosyltransferase activity
Cross-references: MetaCyc 2.4.1.65-RXN; KEGG R04553
General form of 2 reaction(s):
- beta-D-galactosyl-(1->3)-N-acetyl-D-glucosamine + GDP-beta-L-fucose = beta-D-galactosyl-(1->3)-[alpha-L-fucosyl-(1->4)]-N-acetyl-D-glucosamine + GDP + H(+) (RHEA:62844)
- methyl 8-{[beta-D-galactosyl-(1->3)-N-acetyl-beta-D-glucosamyl]oxy}nonanoate + GDP-beta-L-fucose = methyl 8-{[beta-D-galactosyl-(1->3)-[alpha-L-fucosyl-(1->4)]-N-acetyl-beta-D-glucosaminyl]oxy}nonanoate + GDP + H(+) (RHEA:62848)

Enzymes curated in Swiss-Prot (11 proteins, 7 organisms):
- Caenorhabditis elegans: fut-5, Alpha-(1,3)-fucosyltransferase fut-5 (G5EE06; experimental; PMID:17369288); fut-3, Alpha-(1,3)-fucosyltransferase fut-3 (G5EFP5; experimental; PMID:17369288)
- Homo sapiens (Human): FUT3, 3-galactosyl-N-acetylglucosaminide 4-alpha-L-fucosyltransferase FUT3 (P21217; physiological direction left-to-right; experimental; PMID:1977660, PMID:7721776); FUT5, 4-galactosyl-N-acetylglucosaminide 3-alpha-L-fucosyltransferase FUT5 (Q11128; physiological direction left-to-right; experimental; PMID:7721776)
- Bos taurus (Bovine): FUT3, 3-galactosyl-N-acetylglucosaminide 4-alpha-L-fucosyltransferase FUT3 (Q11126; physiological direction left-to-right; by similarity)
- Gorilla gorilla gorilla (Western lowland gorilla): FUT5, 4-galactosyl-N-acetylglucosaminide 3-alpha-L-fucosyltransferase FUT5 (Q8HYJ7; physiological direction left-to-right; by similarity)
- Hylobates lar (Lar gibbon) (White-handed gibbon): FUT5, 4-galactosyl-N-acetylglucosaminide 3-alpha-L-fucosyltransferase FUT5 (Q8HYJ3; physiological direction left-to-right; by similarity)
- Pan troglodytes (Chimpanzee): FUT3, 3-galactosyl-N-acetylglucosaminide 4-alpha-L-fucosyltransferase FUT3 (O19058; physiological direction left-to-right; by similarity); FUT5, 4-galactosyl-N-acetylglucosaminide 3-alpha-L-fucosyltransferase FUT5 (P56433; physiological direction left-to-right; by similarity)
- Pongo pygmaeus (Bornean orangutan): FUT5, 4-galactosyl-N-acetylglucosaminide 3-alpha-L-fucosyltransferase FUT5 (Q8HYJ4; physiological direction left-to-right; by similarity); FUT3, 3-galactosyl-N-acetylglucosaminide 4-alpha-L-fucosyltransferase FUT3 (Q8HYJ5; physiological direction left-to-right; by similarity)

Literature: PMID:12676935, PMID:10671538, PMID:12084979, PMID:7287719
